IFNB1 (interferon, beta 1, fibroblast)
Signalling relations curated in SPIKE. Organism: Homo sapiens.

Upstream: IRF3 activates (+) IFNB1 by transcription regulation [Kawai 2006, PMID 16410796]
Upstream: IRF7 activates (+) IFNB1 by transcription regulation [Kawai 2006, PMID 16410796]
Upstream: AP-1_II activates (+) IFNB1 by transcription regulation [Kawai 2006, PMID 16410796] [Honda 2006, PMID 16979567]
Upstream: IRF3 regulates (effect not stated) IFNB1 by indirect. Extracted automatically from Kegg XML filespath:hsa04620
Upstream: IL24 activates (+) IFNB1 [Ekmekcioglu 2008, PMID 18511292]
Upstream: NFkB activates (+) IFNB1 by transcription regulation [kirchhoff s 1999, PMID 10215868]